Type: protein
Organism: Homo sapiens

Curated causal relations that act on it:
1. caffeine (chemical) down-regulates the activity of [this protein] by chemical inhibition.
  Evidence (PMID 36476859): We show that caffeine, by inhibiting PDE2, enhances PKA phosphorylation leading to mitochondrial NCLX activation, thereby reducing neuronal excitotoxicity and enhancing learning in mice.

Regulated entity: PDE2A
Identifier: O00408
Protein name: cGMP-dependent 3',5'-cyclic phosphodiesterase